EC 2.3.1.30: serine O-acetyltransferase (BRENDA) (part 6 of 6)
Reaction: acetyl-CoA + L-serine = CoA + O-acetyl-L-serine

Cloning (continued):
- SAT1 is closely linked to SAT5, high DNA sequence homology; Arabidopsis thaliana [Murillo 1996]

Purification:
- cells centrifuged, resuspended in 0.01 M Tris-HCl, pH 7.5, sonicated, centrifuged, supernatant subjected to streptomycin sulfate (10%) and ammonium sulfate (70%) precipitation, precipitated protein dissolved in same buffer, desalted on a G-25 column; Mus musculus, Escherichia coli [Agarwal 2008]
- frozen plant material is homogenized in extraction buffer (50 mM HEPES/KOH, pH 7.4) and centrifuged, supernatant desalted and used for enzyme assays; Arabidopsis thaliana [Krueger 2009]
- partially; Paracoccus denitrificans, Phaseolus vulgaris [Burnell 1977, Smith 1971]
- partially, 3 isozymes; Pisum sativum [Ruffet 1995]
- partially, recombinant isozymes SAT-p, SAT-m, and SAT-c from E. coli; Arabidopsis thaliana [Noji 1998]
- protein extraction from frozen, homogenized embryos; Arabidopsis thaliana [Tabe 2010]
- recombinant; Salmonella enterica subsp. enterica serovar Typhimurium [Leu 1994]
- recombinant C-terminally His-tagged from Escherichia coli strain BL21(DE3) by nickel affinity chromatography; Staphylococcus aureus [Chen 2019]
- recombinant cells are centrifuged, pellet washed with PBS, pH 7.4, resuspended in lysis buffer (50 mM Tris-HCl, pH 8.0), incubated, sonicated, centrifuged, Ni2+ -NTA agarose column, washed with buffer (50 mM Tris-HCl, pH 8.0), eluted imidazole, SDS-PAGE, dialyzed with 50 mM Tris-HCl, pH 8.0, storage with 20% glycerol at -80°C; Entamoeba histolytica [Hussain 2009]
- recombinant enzyme; Thermus thermophilus HB8, Escherichia coli, Allium cepa [Kobayashi 2004, Pye 2004, McManus 2005]
- recombinant enzyme by nickel affinity chromatography and gel filtration; Brucella abortus [Kumar 2014]
- recombinant from E. coli; Escherichia coli, Arabidopsis thaliana [Wigley 1990, Droux 1998, Hindson 2003a]
- recombinant His-tagged enzyme from Escherichia coli strain BL21(DE3) and dialysis; Streptococcus pneumoniae [Verma 2019b]
- recombinant His-tagged enzyme from Escherichia coli strain BL21(DE3) by nickel affinity chromatography; Mycobacterium tuberculosis, Mycolicibacterium smegmatis [Qiu 2013, Qiu 2014]
- recombinant His-tagged protein from E. coli; Cyanidioschyzon merolae [Toda 1998]
- recombinant His-tagged wild-type and mutant enzymes from Escherichia coli strain BL21(DE3) by nickel affinity chromatography; Glycine max [Yi 2013]
- recombinant His6-tagged enzyme from Escherichia coli strain BL21(DE3) by nickel affinity chromatography, dialysis, and ultrafiltration; Klebsiella pneumoniae [Verma 2019a]
- recombinant N-terminally His6-tagged enzyme from Escherichia coli strain BL21(DE3)pLysS by nickel affinity chromatography, dialysis and ultrafiltration; Streptomyces lavendulae [Oda 2013]
- recombinant wild-type and mutant His-tagged enzymes from Escherichia coli strain BL21(DE3) by nickel affinity chromatography; Mycobacterium tuberculosis [Qiu 2017]
- recombinant wild-type and mutants as S-tagged protein from E. coli; Arabidopsis thaliana [Wirtz 2001]
- recombinant wild-type and mutants from E. coli; Escherichia coli [Mino 2000]

Application:
- agriculture (metabolic engineering, i.e. construction of transgenic plants, of Solanum tuberosum to enhance the endogenous content of sulfur-containing compounds); Solanum tuberosum [Harms 2000]
- drug development (the essential requirement of serine acetyltransferase (SAT/CysE) for survival of several human pathogens makes it a very promising target for inhibitor designing and drug discovery, structure-based drug development, overview); Klebsiella pneumoniae [Verma 2019a]
- medicine (in parasitic protists the L-cysteine biosynthetic pathway is present in contrast to mammals, therefore, enzymes in this pathway are a potential target for chemotherapeutic agents); Entamoeba histolytica [Hussain 2009]
- medicine (inhibition of enzyme blocks growth of parasite trophozoites but not of mouse cell culture); Escherichia coli [Agarwal 2008]
- molecular biology (results show that mitochondria provide the bulk of OAS in the plant cell and are the likely site of flux regulation); Arabidopsis thaliana [Haas 2008]
- molecular biology (results show that some transgenic plants expressing serine acetyltransferase and cysteine synthase can mitigate detrimental effects of cadmium toxicity, perhaps by efficiently producing and accumulating sulfuric compounds); Ipomoea aquatica [Moontongchoon 2008]

Names used:
- physical association of serine acetyltransferase with about 5% of the total cellular O-acetylserine sulfhydrylase to form a multienzyme complex given the trivial name cysteine synthethase; Salmonella enterica subsp. enterica serovar Typhimurium [Baecker 1980]
- serine acetyltransferase and O-acetylserine (thiol) lyase form the cysteine synthase complex; Cyanidioschyzon merolae, Arabidopsis thaliana [Toda 1998, Wirtz 2001]
- serine acetyltransferase and O-acetylserine (thiol) lyase form the cysteine synthase complex, consisting of 2 of each enzymes as a tetramer; Arabidopsis thaliana [Droux 1998]
- AtOASS; Arabidopsis thaliana [Kumaran 2007]
- AtSAT; Arabidopsis thaliana [Kumaran 2007]
- AtSAT1; Arabidopsis thaliana [Tabe 2010, Xiang 2018]
- AtSerat 2;1; Arabidopsis thaliana [Tabe 2010]
- BvSAT; Beta vulgaris [Mulet 2004]
- CysE; Lacticaseibacillus casei, Mycobacterium tuberculosis, Mycolicibacterium smegmatis, Klebsiella pneumoniae, Streptococcus pneumoniae [Bogicevic 2016, Qiu 2013, Qiu 2014, Verma 2019a, Qiu 2017, Verma 2019b]
- cytosolic serine acetyltransferase; Arabidopsis thaliana [Krueger 2009]
- DcsE; Streptomyces lavendulae [Oda 2013]
- EhSAT1; Entamoeba histolytica [Hussain 2009, Kumar 2011]
- EhSAT2; Entamoeba histolytica [Hussain 2009]
- EhSAT3; Entamoeba histolytica [Hussain 2009]
- GmSerat2,1; Glycine max [Liu 2006]
- HISAT; Haemophilus influenzae [Huang 2005, Johnson 2005]
- Kpn CysE; Klebsiella pneumoniae [Verma 2019a]
- L-serine O-acetyltransferase; Thermus thermophilus HB8, Lacticaseibacillus casei [Kobayashi 2004, Bogicevic 2016]
- L-serineO-acetyltransferase; Corynebacterium glutamicum [Haitani 2006]
- plastidic serine acetyltransferase; Arabidopsis thaliana [Krueger 2009]
- SAT; Solanum tuberosum, Trypanosoma cruzi, Escherichia coli, Arabidopsis thaliana, Salmonella enterica subsp. enterica serovar Typhimurium, Nicotiana tabacum, Thermus thermophilus HB8, Pisum sativum, Haemophilus influenzae, Entamoeba histolytica, Leishmania major, Brucella abortus, Lacticaseibacillus casei, Fusarium graminearum, Klebsiella pneumoniae, Staphylococcus aureus, Zea mays, Streptococcus pneumoniae [Harms 2000, Nozaki 2001, Wirtz 2001, Wirtz 2003, Mino 2000, Hindson 2003a, Hindson 2003b, Kobayashi 2004, Pye 2004, Droux 2003, Guan 2008, Tabe 2010, Hussain 2009, Krueger 2009, Marciano 2010, Kumar 2014, Bogicevic 2016, Kumar 2013, Fu 2014, Verma 2019a, Chen 2019, Xiang 2018, Verma 2019b]
- SAT isoform 1; Entamoeba histolytica [Kumar 2011]
- SAT-1; Arabidopsis thaliana [Tabe 2010]
- SAT1; Allium cepa, Glycine max, Entamoeba histolytica, Arabidopsis thaliana, Zea mays [McManus 2005, Yi 2013, Kumar 2013, Xiang 2018]
- SAT2; Entamoeba histolytica [Kumar 2013]
- SAT3; Arabidopsis thaliana, Entamoeba histolytica [Haas 2008, Hussain 2009, Kumar 2013]
- SATase; Saccharomyces cerevisiae, Glycine max, Arabidopsis thaliana, Mus musculus, Escherichia coli, Entamoeba histolytica [Takagi 2003, Chronis 2004, Noji 2006, Agarwal 2008]
- SERAT; Arabidopsis thaliana, Vitis vinifera [Watanabe 2008, Tavares 2015]
- Serat1,1; Arabidopsis thaliana [Noji 2006, Watanabe 2008]
- SERAT1.1; Arabidopsis thaliana [Krueger 2009]
- Serat2,1; Arabidopsis thaliana [Noji 2006, Watanabe 2008]
- Serat2,2; Arabidopsis thaliana [Noji 2006, Watanabe 2008]
- SERAT2.1; Arabidopsis thaliana [Krueger 2009]
- Serat3,1; Arabidopsis thaliana [Kawashima 2005, Noji 2006, Watanabe 2008]
- Serat3,2; Arabidopsis thaliana [Kawashima 2005, Noji 2006, Watanabe 2008]
- serine acetlytransferase; Arabidopsis thaliana [Tabe 2010]
- serine acetyltransferase; Arabidopsis thaliana, Mus musculus, Escherichia coli, Entamoeba histolytica, Leishmania major, Brucella abortus, Lacticaseibacillus casei, Vitis vinifera, Mycobacterium tuberculosis, Mycolicibacterium smegmatis, Glycine max, Klebsiella pneumoniae, Staphylococcus aureus, Zea mays [Noji 2006, Agarwal 2008, Hussain 2009, Krueger 2009, Kumar 2011, Marciano 2010, Kumar 2014, Bogicevic 2016, Tavares 2015, Qiu 2013, Qiu 2014, Yi 2013, Kumar 2013, Verma 2019a, Chen 2019, Qiu 2017, Xiang 2018]
- serine acetyltransferase 1; Arabidopsis thaliana, Zea mays [Xiang 2018]
- serine acetyltransferase 2,1; Glycine max [Liu 2006]
- serine O-acetyltransferase; Arabidopsis thaliana, Haemophilus influenzae, Ipomoea aquatica, Entamoeba histolytica [Kumaran 2007, Guan 2008, Moontongchoon 2008, Watanabe 2008, Haas 2008, Hussain 2009]
- serine O-acetyltransferase 1; Glycine max [Liu 2006]
- SP_0589; Streptococcus pneumoniae [Verma 2019b]
- Spn cysE; Streptococcus pneumoniae [Verma 2019b]

References:
[Burnell 1977] Burnell, J.N.; Whatley, F.R. Sulphur metabolism in Paracoccus denitrificans. Purification, properties and regulation of serine transacetylase, O-acetylserine sulphydrylase and beta-cystathionase (1977), Biochim. Biophys. Acta, 481, 246-265.
[Smith 1971] Smith, I.K.; Thompson, J.F. Purification and characterization of L-serine transacetylase and O-acetyl-L-serine sulfhydrylase from kidney bean seedlings (Phaseolus vulgaris) (1971), Biochim. Biophys. Acta, 227, 288-295.
[Wigley 1990] Wigley, D.B.; Derrick, J.P.; Shaw, W.V. The serine acetyltransferase from Escherichia coli. Over-expression, purification and preliminary crystallographic analysis (1990), FEBS Lett., 277, 267-271.
[Baecker 1980] Baecker, P.A.; Wedding, R.T. Purification of serine acetyltransferase, a component of a multienzyme complex, by immunoadsorption and selective dissociation of the complex (1980), Anal. Biochem., 102, 16-21.
[Leu 1994] Leu, L.S.; Cook, P.F. Kinetic mechanism of serine transacetylase from Salmonella typhimurium (1994), Biochemistry, 33, 2667-2671.
[Murillo 1996] Murillo, M.; Fogilia, R.; Diller, A.; Lee, S.; Leustek, T. Serine acetyltransferase from Arabidopsis thaliana can functionally complement the cysteine requirement of a cysE mutant strain of Escherichia coli (1996), Cell. Mol. Biol. Res., 41, 425-433.
[Ruffet 1995] Ruffet, M.L.; Lebrun, M.; Droux, M.; Douce, R. Subcellular distribution of serine acetyltransferase from Pisum sativum and characterization of an Arabidopsis thaliana putative cytosolic isoform (1995), Eur. J. Biochem., 227, 500-509.
[Noji 1998] Noji, M.; Inoue, K.; Kimura, N.; Gouda, A.; Saito, K. Isoform-dependent differences in feedback regulation and subcellular localization of serine acetyltransferase involved in cysteine biosynthesis from Arabidopsis thaliana (1998), J. Biol. Chem., 273, 32739-32745.
[Droux 1998] Droux, M.; Ruffet, M.L.; Douce, R.; Job, D. Interactions between serine acetyltransferase and O-acetylserine (thiol) lyase in higher plants. Structural and kinetic properties of the free and bound enzymes (1998), Eur. J. Biochem., 255, 235-245.
[Toda 1998] Toda, K.; Takano, H.; Miyagishima, S.y.; Kuroiwa, H.; Kuroiwa, T. Characterization of a chloroplast isoform of serine acetyltransferase from the thermo-acidiphilic red alga Cyanidioschyzon merolae (1998), Biochim. Biophys. Acta, 1403, 72-84.
[Harms 2000] Harms, K.; Von Ballmoos, P.; Brunold, C.; Hofgen, R.; Hesse, H. Expression of a bacterial serine acetyltransferase in transgenic potato plants leads to increased levels of cysteine and glutathione (2000), Plant J., 22, 335-343.
[Nozaki 2001] Nozaki, T.; Shigeta, Y.; Saito-Nakano, Y.; Imada, M.; Kruger, W.D. Characterization of transsulfuration and cysteine biosynthetic pathways in the protozoan hemoflagellate, Trypanosoma cruzi. Isolation and molecular characterization of cystathionine b-synthase and serine acetyltransferase from Trypanosoma (2001), J. Biol. Chem., 276, 6516-6523.
[Wirtz 2001] Wirtz, M.; Berkowitz, O.; Droux, M.; Hell, R. The cysteine synthase complex from plants: mitochondrial serine acetyltransferase from Arabidopsis thaliana carries a bifunctional domain for catalysis and protein-protein interaction (2001), Eur. J. Biochem., 268, 686-693.
[Wirtz 2003] Wirtz, M.; Hell, R. Production of cysteine for bacterial and plant biotechnology: Application of cysteine feedback-insensitive isoforms of serine acetyltransferase (2003), Amino Acids, 24, 195-203.
[Mino 2000] Mino, K.; Hiraoka, K.; Imamura, K.; Sakiyama, T.; Eisaki, N.; Matsuyama, A.; Nakanishi, K. Characteristics of serine acetyltransferase from Escherichia coli deleting different lengths of amino acid residues from the C-terminus (2000), Biosci. Biotechnol. Biochem., 64, 1874-1880.
[Hindson 2003a] Hindson, V.J.; Shaw, W.V. Random-order ternary complex reaction mechanism of serine acetyltransferase from Escherichia coli (2003), Biochemistry, 42, 3113-3119.
[Hindson 2003b] Hindson, V.J. Serine acetyltransferase of Escherichia coli: substrate specificity and feedback control by cysteine (2003), Biochem. J., 375, 745-752.
[Takagi 2003] Takagi, H.; Yoshioka, K.; Awano, N.; Nakamori, S.; Ono, B. Role of Saccharomyces cerevisiae serine O-acetyltransferase in cysteine biosynthesis (2003), FEMS Microbiol. Lett., 218, 291-297.
[Kobayashi 2004] Kobayashi, S.; Masui, R.; Yokoyama, S.; Kuramitsu, S.; Takagi, H. A novel metal-activated L-serine O-acetyltransferase from Thermus thermophilus HB8 (2004), J. Biochem., 136, 629-634.
[Pye 2004] Pye, V.E.; Tingey, A.P.; Robson, R.L.; Moody, P.C. The structure and mechanism of serine acetyltransferase from Escherichia coli (2004), J. Biol. Chem., 279, 40729-40736.
[McManus 2005] McManus, M.T.; Leung, S.; Lambert, A.; Scott, R.W.; Pither-Joyce, M.; Chen, B.; McCallum, J. Molecular and biochemical characterisation of a serine acetyltransferase of onion, Allium cepa (L.) (2005), Phytochemistry, 66, 1407-1416.
[Kawashima 2005] Kawashima, C.G.; Berkowitz, O.; Hell, R.; Noji, M.; Saito, K. Characterization and expression analysis of a serine acetyltransferase gene family involved in a key step of the sulfur assimilation pathway in Arabidopsis (2005), Plant Physiol., 137, 220-230.
[Droux 2003] Droux, M. Plant serine acetyltransferase: new insights for regulation of sulphur metabolism in plant cells (2003), Plant Physiol. Biochem., 41, 619-627.
[Chronis 2004] Chronis, D.; Krishnan, H.B. Sulfur assimilation in soybean (Glycine max [L.] Merr.): molecular cloning and characterization of a cytosolic isoform of serine acetyltransferase (2004), Planta, 218, 417-426.
[Mulet 2004] Mulet, J.M.; Alemany, B.; Ros, R.; Calvete, J.J.; Serrano, R. Expression of a plant serine O-acetyltransferase in Saccharomyces cerevisiae confers osmotic tolerance and creates an alternative pathway for cysteine biosynthesis (2004), Yeast, 21, 303-312.
[Huang 2005] Huang, B.; Vetting, M.W.; Roderick, S.L. The active site of O-acetylserine sulfhydrylase is the anchor point for bienzyme complex formation with serine acetyltransferase (2005), J. Bacteriol., 187, 3201-3205.
[Noji 2006] Noji, M.; Goulart Kawashima, C.; Obayashi, T.; Saito, K. In silico assessment of gene function involved in cysteine biosynthesis in Arabidopsis: expression analysis of multiple isoforms of serine acetyltransferase (2006), Amino Acids, 30, 163-171.
[Johnson 2005] Johnson, C.M.; Roderick, S.L.; Cook, P.F. The serine acetyltransferase reaction: acetyl transfer from an acylpantothenyl donor to an alcohol (2005), Arch. Biochem. Biophys., 433, 85-95.
[Kumaran 2007] Kumaran, S.; Jez, J.M. Thermodynamics of the interaction between O-acetylserine sulfhydrylase and the C-terminus of serine acetyltransferase (2007), Biochemistry, 46, 5586-5594.
[Haitani 2006] Haitani, Y.; Awano, N.; Yamazaki, M.; Wada, M.; Nakamori, S.; Takagi, H. Functional analysis of L-serine O-acetyltransferase from Corynebacterium glutamicum (2006), FEMS Microbiol. Lett., 255, 156-163.
[Liu 2006] Liu, F.; Yoo, B.C.; Lee, J.Y.; Pan, W.; Harmon, A.C. Calcium-regulated phosphorylation of soybean serine acetyltransferase in response to oxidative stress (2006), J. Biol. Chem., 281, 27405-27415.
[Guan 2008] Guan, R.; Roderick, S.L.; Huang, B.; Cook, P.F. Roles of histidines 154 and 189 and aspartate 139 in the active site of serine acetyltransferase from Haemophilus influenzae (2008), Biochemistry, 47, 6322-6328.
[Moontongchoon 2008] Moontongchoon, P.; Chadchawan, S.; Leepipatpiboon, N.; Akaracharanya, A.; Shinmyo, A.; Sano, H. Cadmium-tolerance of transgenic Ipomoea aquatica expressing serine acetyltransferase and cysteine synthase (2008), Plant Biotechnol., 25, 201-203.
[Watanabe 2008] Watanabe, M.; Mochida, K.; Kato, T.; Tabata, S.; Yoshimoto, N.; Noji, M.; Saito, K. Comparative Genomics and Reverse Genetics Analysis Reveal Indispensable Functions of the Serine Acetyltransferase Gene Family in Arabidopsis (2008), Plant Cell, 20, 2484-2496.
[Haas 2008] Haas, F.H.; Heeg, C.; Queiroz, R.; Bauer, A.; Wirtz, M.; Hell, R. Mitochondrial serine acetyltransferase functions as pacemaker of cysteine synthesis in plant cells (2008), Plant Physiol., 148, 1055-1067.
[Agarwal 2008] Agarwal, S.; Jain, R.; Bhattacharya, A.; Azam, A. Inhibitors of Escherichia coli serine acetyltransferase block proliferation of Entamoeba histolytica trophozoites (2008), Int. J. Parasitol., 38, 137-141.
[Tabe 2010] Tabe, L.; Wirtz, M.; Molvig, L.; Droux, M.; Hell, R. Overexpression of serine acetlytransferase produced large increases in O-acetylserine and free cysteine in developing seeds of a grain legume (2010), J. Exp. Bot., 61, 721-733.
[Hussain 2009] Hussain, S.; Ali, V.; Jeelani, G.; Nozaki, T. Isoform-dependent feedback regulation of serine O-acetyltransferase isoenzymes involved in L-cysteine biosynthesis of Entamoeba histolytica (2009), Mol. Biochem. Parasitol., 163, 39-47.
[Krueger 2009] Krueger, S.; Niehl, A.; Lopez Martin, M.C.; Steinhauser, D.; Donath, A.; Hildebrandt, T.; Romero, L.C.; Hoefgen, R.; Gotor, C.; Hesse, H. Analysis of cytosolic and plastidic serine acetyltransferase mutants and subcellular metabolite distributions suggests interplay of the cellular compartments for cysteine biosynthesis in Arabidopsis (2009), Plant Cell Environ., 32, 349-367.
[Kumar 2011] Kumar, S.; Raj, I.; Nagpal, I.; Subbarao, N.; Gourinath, S. Structural and biochemical studies of serine acetyltransferase reveal why the parasite Entamoeba histolytica cannot form a cysteine synthase complex (2011), J. Biol. Chem., 286, 12533-12541.
[Marciano 2010] Marciano, D.; Santana, M.; Mantilla, B.S.; Silber, A.M.; Marino-Buslje, C.; Nowicki, C. Biochemical characterization of serine acetyltransferase and cysteine desulfhydrase from Leishmania major (2010), Mol. Biochem. Parasitol., 173, 170-174.
[Kumar 2014] Kumar, S.; Kumar, N.; Alam, N.; Gourinath, S. Crystal structure of serine acetyl transferase from Brucella abortus and its complex with coenzyme A (2014), Biochim. Biophys. Acta, 1844, 1741-1748.
[Bogicevic 2016] Bogicevic, B.; Berthoud, H.; Portmann, R.; Bavan, T.; Meile, L.; Irmler, S. Cysteine biosynthesis in Lactobacillus casei: identification and characterization of a serine acetyltransferase (2016), FEMS Microbiol. Lett., 363, fnw012.
[Tavares 2015] Tavares, S.; Wirtz, M.; Beier, M.P.; Bogs, J.; Hell, R.; Amancio, S. Characterization of the serine acetyltransferase gene family of Vitis vinifera uncovers differences in regulation of OAS synthesis in woody plants (2015), Front. Plant Sci., 6, 74.
[Qiu 2013] Qiu, J.; Wang, D.; Ma, Y.; Jiang, T.; Xin, Y. Identification and characterization of serine acetyltransferase encoded by the Mycobacterium tuberculosis Rv2335 gene (2013), Int. J. Mol. Med., 31, 1229-1233.
[Oda 2013] Oda, K.; Matoba, Y.; Kumagai, T.; Noda, M.; Sugiyama, M. Crystallographic study to determine the substrate specificity of an L-serine-acetylating enzyme found in the D-cycloserine biosynthetic pathway (2013), J. Bacteriol., 195, 1741-1749.
[Qiu 2014] Qiu, J.; Ma, Y.; Owusu, L.; Jiang, T.; Xin, Y. Functional analysis of serine acetyltransferase from Mycobacterium smegmatis (2014), J. Basic Microbiol., 54, 670-677.
[Yi 2013] Yi, H.; Dey, S.; Kumaran, S.; Lee, S.G.; Krishnan, H.B.; Jez, J.M. Structure of soybean serine acetyltransferase and formation of the cysteine regulatory complex as a molecular chaperone (2013), J. Biol. Chem., 288, 36463-36472.
[Kumar 2013] Kumar, S.; Mazumder, M.; Dharavath, S.; Gourinath, S. Single residue mutation in active site of serine acetyltransferase isoform 3 from Entamoeba histolytica assists in partial regaining of feedback inhibition by cysteine (2013), PLoS ONE, 8, e55932.
[Fu 2014] Fu, J.; Zhang, X.; Chen, X.; Yin, Y.; Ma, Z. Serine O-acetyltransferase is important, but not essential for cysteine-methionine synthesis in Fusarium graminearum (2014), World J. Microbiol. Biotechnol., 30, 1219-1228.
[Verma 2019a] Verma, D.; Gupta, S.; Saxena, R.; Kaur, P.; R, R.; Srivastava, S.; Gupta, V. Allosteric inhibition and kinetic characterization of Klebsiella pneumoniae CysE an emerging drug target (2019), Int. J. Biol. Macromol., 151, 1240-1249 .
[Chen 2019] Chen, C.; Yan, Q.; Tao, M.; Shi, H.; Han, X.; Jia, L.; Huang, Y.; Zhao, L.; Wang, C.; Ma, X.; Ma, Y. Characterization of serine acetyltransferase (CysE) from methicillin-resistant Staphylococcus aureus and inhibitory effect of two natural products on CysE (2019), Microb. Pathog., 131, 218-226 .
[Qiu 2017] Qiu, J.; Zang, S.; Ma, Y.; Owusu, L.; Zhou, L.; Jiang, T.; Xin, Y. Homology modeling and identification of amino acids involved in the catalytic process of Mycobacterium tuberculosis serine acetyltransferase (2017), Mol. Med. Rep., 15, 1343-1347 .
[Xiang 2018] Xiang, X.; Wu, Y.; Planta, J.; Messing, J.; Leustek, T. Overexpression of serine acetyltransferase in maize leaves increases seed-specific methionine-rich zeins (2018), Plant Biotechnol. J., 16, 1057-1067 .
[Verma 2019b] Verma, D.; Antil, M.; Gupta, V. Recombinant production of active Streptococcus pneumoniae CysE in E. coli facilitated by codon optimized BL21(DE3)-RIL and detergent (2019), Prep. Biochem. Biotechnol., 49, 368-374 .